Ligand: decynium 22
Type: synthetic organic

Targets:
Organic cation transporter 2 [SLC22A2] (inhibitor, inhibition; pKi 7.0; human; PMID 9260930)
Plasma membrane monoamine transporter [SLC29A4] (inhibitor, inhibition; pKi 7.0; human; PMID 16099839, 27506881)